Pathway figure: Selection of compounds that can be used to modulate NFkB pathway
Paper: Modulators of HIF1α and NFkB in Cancer Treatment: Is it a Rational Approach for Controlling Malignant Progression?. Marco Tafani, et al. Front Pharmacol. 2013;4:13. PMC3569619, F5
Possible Homo sapiens genes, matched automatically to the figure's text: NFKB1, NFKB2, IKBKB, RELA, RELB, REL
